Pathway: phospholipid metabolism
Organism: Mesoplasma florum (strain ATCC 33453 / NBRC 100688 / NCTC 11704 / L1) (Acholeplasma florum)

Class: Lipid metabolism

Member: Phosphate acyltransferase, gene plsX (Mfl230), UniProt Q6F1N6, EC 2.3.1.274
  a fatty acyl-[ACP] + phosphate = an acyl phosphate + holo-[ACP] [RHEA:42292]
  Location: Cytoplasm
  Function: Catalyzes the reversible formation of acyl-phosphate (acyl-PO(4)) from acyl-[acyl-carrier-protein] (acyl-ACP). This enzyme utilizes acyl-ACP as fatty acyl donor, but not acyl-CoA.
  Evidence for the pathway: by sequence model
Member: Glycerol-3-phosphate acyltransferase, gene plsY (Mfl337), UniProt Q6F1C9, EC 2.3.1.275
  an acyl phosphate + sn-glycerol 3-phosphate = a 1-acyl-sn-glycero-3-phosphate + phosphate [RHEA:34075]
  Location: Cell membrane; Multi-pass membrane protein
  Evidence for the pathway: by sequence model
